YNCE0004C (SGD:S000006578)
Organism: Saccharomyces cerevisiae S288C
Type: Gene Ontology causal activity model

Annotated activities:
- YNCE0004C acts in translational elongation [PMID 9023104]
- YNCE0004C acts in regulation of translation in response to stress [PMID 27609601]
- YNCE0004C has ribosome binding [PMID 27609601]
- YNCE0004C has translation repressor activity [PMID 27609601]
- YNCE0004C has triplet codon-amino acid adaptor activity [PMID 9023104]
Other statements:
- YNCE0004C (located in cytosol) [PMID 9023104]